Organism: Legionella pneumophila (strain Corby)

Sub-pathway: (R)-pantoate from 3-methyl-2-oxobutanoate
Step 1 of 2: 3-methyl-2-oxobutanoate hydroxymethyltransferase, gene panB (LPC_0478), UniProt A5IAR5, EC 2.1.2.11
  (6R)-5,10-methylene-5,6,7,8-tetrahydrofolate + 3-methyl-2-oxobutanoate + H2O = 2-dehydropantoate + (6S)-5,6,7,8-tetrahydrofolate [RHEA:11824]
  Cofactors: Mg(2+)
  Location: Cytoplasm
  Evidence for the pathway: by sequence model

Sub-pathway: (R)-pantothenate from (R)-pantoate and beta-alanine
Step 1 of 1: Pantothenate synthetase, gene panC (LPC_0477), UniProt A5IAR4, EC 6.3.2.1
  (R)-pantoate + beta-alanine + ATP = (R)-pantothenate + AMP + diphosphate + H(+) [RHEA:10912]
  Location: Cytoplasm
  Evidence for the pathway: by sequence model

Pathway: (R)-pantothenate biosynthesis (cofactor biosynthesis) in Legionella pneumophila (strain Corby).
